NETO1 (Homo sapiens): relations recorded in Comparative Toxicogenomics Database
Pathway Commons computed the links between genes from records about chemicals. Many just mean that two genes share a chemical or a treatment in the cited papers.

NETO1 has its expression controlled by NOG [PMID 27188386]; TGFB1 [PMID 30165855].
NETO1 is affected by 17beta-estradiol [PMID 22574217, 30165855]; 2-palmitoylglycerol [PMID 37199045]; 5-aza-2'-deoxycytidine [PMID 21856257]; Aflatoxin B2 alpha [PMID 30157460]; Silver [PMID 26551752]; aflatoxin B1 [PMID 27153756, 30157460]; all-trans-retinoic acid [PMID 21934132]; arsenite(3-) [PMID 23974009]; benzo[a]pyrene [PMID 27901495, 30157460]; benzo[e]pyrene [PMID 30157460]; bisphenol A [PMID 31601247]; calcitriol [PMID 21592394]; copper(II) sulfate [PMID 19549813]; dorsomorphin [PMID 27188386]; fonofos [PMID 22847954]; formaldehyde [PMID 27905399]; fulvestrant [PMID 31601247]; methapyrilene [PMID 30157460]; methylmercury chloride [PMID 28001369]; paracetamol [PMID 26690555]; parathion [PMID 22847954]; phenylmercury acetate [PMID 27188386]; terbufos [PMID 22847954]; testosterone [PMID 21592394, 33359661]; trichostatin A [PMID 24935251].
NETO1 is affected by triclosan [PMID 30510588]; valproic acid [PMID 23179753, 24383497, 24935251, 25979313, 26272509, 27188386 and 1 more].